# [BtrI acyl-carrier protein]--L-glutamate ligase
KEGG ortholog K13559
Symbol: btrJ
EC: 6.2.1.39

Reactions catalysed
ATP + L-Glutamate + Acyl-carrier protein <=> ADP + Orthophosphate + gamma-L-Glutamyl-[acp] (R08905)
ATP + L-Glutamate + 4-Aminobutyryl-[acp] <=> ADP + Orthophosphate + 4-(gamma-L-Glutamylamino)butanoyl-[acp] (R08906)

Pathways
Neomycin, kanamycin and gentamicin biosynthesis (map00524)
Biosynthesis of secondary metabolites (map01110)

Functional classification
Enzymes > 6. Ligases > 6.2  Forming carbon-sulfur bonds > 6.2.1  Acid-thiol ligases > 6.2.1.39  [butirosin acyl-carrier protein]---L-glutamate ligase

References
Kudo F et al. Extended sequence and functional analysis of the butirosin biosynthetic gene cluster in Bacillus circulans SANK 72073. J Antibiot (Tokyo) 58:373-9 (2005) doi:10.1038/ja.2005.47
Kudo F and Eguchi T. Biosynthetic enzymes for the aminoglycosides butirosin and neomycin. Methods Enzymol 459:493-519 (2009) doi:10.1016/S0076-6879(09)04620-5
